DALRD3 (Homo sapiens): relations recorded in Comparative Toxicogenomics Database
Gene-to-gene relations here were derived automatically, often by joining two papers through a shared chemical. They need not mean that one gene acts on the other.

DALRD3 has its expression controlled by PPARA [PMID 19710929].
DALRD3 is affected by acrylamide [PMID 32763439]; all-trans-retinoic acid [PMID 33167477]; aristolochic acid A [PMID 33212167]; benzo[a]pyrene [PMID 27901495]; benzo[a]pyrene diol epoxide I [PMID 19150397]; bisphenol A [PMID 31601247]; caffeine [PMID 35688186]; cisplatin [PMID 27392435]; cobalt dichloride [PMID 19320972]; copper(II) sulfate [PMID 19549813]; cytarabine [PMID 19194470]; diazinon [PMID 22964155]; disodium selenite [PMID 18175754]; fulvestrant [PMID 31601247]; leflunomide [PMID 28988120]; ozone [PMID 35430440]; pirinixic acid [PMID 19710929].